A compound

Properties:
* Formula: C18H39NO3
* Exact mass: 317.2930
* Mol weight: 317.51

Reactions:
* Sphinganine + 2 Ferrocytochrome b5 + Oxygen + 2 H+ <=> this compound + 2 Ferricytochrome b5 + H2O (R06525, EC 1.14.18.5)
* C26-CoA + this compound <=> CoA + Phytoceramide (R06527, EC 2.3.1.297)
* Phytoceramide + H2O <=> Fatty acid + this compound (R06528, EC 3.5.1.23)

Pathways:
* Sphingolipid metabolism (map00600)
* Metabolic pathways (map01100)

Classification:
* Lipids > SP  Sphingolipids > SP01 Sphingoid bases > SP0103 4-Hydroxysphinganines (Phytosphingosines)

The compound described above: Phytosphingosine
KEGG compound C12144
Also called: 4-D-Hydroxysphinganine

Cross-references:
* CAS: 554-62-1
* PubChem: 14291
* ChEBI: 191244 46961
* LIPIDMAPS: LMSP01030001
* J-GLOBAL: J13.584D
